Regulatory module: Module M106: response to oxidative stress
Species: Bacillus subtilis subsp. subtilis str. 168
Database: Abasy Atlas
Enriched processes: response to oxidative stress (GO:0006979, q = 2.9e-02)
Method: natural decomposition of the regulatory network into locally independent modules

Genes:
- ohrA: organic hydroperoxide resistance protein OhrA
- ohrR: organic hydroperoxide resistance transcriptional regulator
